Text mining of the figure suggests these Homo sapiens genes: MTOR, ATG7, ATG12

Caption: A simplified model of autophagy. 1. The mTOR complex mTORC1 acts upstream of the autophagic pathway to suppress autophagic membrane formation, and mTOR activity can be monitored by detecting the activation of its downstream target S6 kinase. mTORC1 is inhibited when autophagy is induced via a cellular stress such as starvation or a drug treatment like rapamycin. 2. After initiation of autophagy, a complex containing the Atg protein Beclin-1 is necessary for autophagosome formation. Tamoxifen induces autophagy by indirectly acting upon Beclin-1, while 3-MA suppresses autophagy due to its inhibition of PI3 kinases that interact with Beclin-1. The picornaviruses PV, CVB3, HRV-2, HRV-14, EV71, FMDV and EMCV have been shown to induce autophagic membrane formation. 3. During autophagic membrane formation, the cytosolic Atg protein LC3-I becomes conjugated to PE, mediated in part by the ubiquitin E1-like enzyme Atg7, to form LC3-II. LC3-II proteins then specifically associate with a newly-formed crescent-shaped membrane termed a phagophore. The conversion of LC3-I to LC3-II has been observed with all of the picornaviruses discussed at length in this review. 4. The phagophore elongates around cytosolic contents until the contents are completely sequestered within a fully formed double-membraned autophagosome. The formation of the autophagosome requires the ubiquitin-like protein Atg12. 5. The autophagosome matures, becoming acidic, and fuses with lysosomes to form the degradative autolysosome. The cytosolic contents are degraded, and LC3-II is also degraded or recycled back to LC3-I. CVB3 appears to block this degradative step, while EMCV does not.
Paper: Picornavirus Subversion of the Autophagy Pathway. Kathryn A. Klein, et al. Viruses. 2011 Sep;3(9):1549-1561. PMC3187694, F1
Pathway figure: Simplified model of autophagy
